Automatic matches of the figure's words to Homo sapiens gene names (unchecked): MYC, SLC3A2, EIF5A, PAOX, DOHH, HP, SIRT2, HDAC6, SMOX

Caption: Schematic representation of polyamine metabolism, transport and eIF5A hypusination: (A) Polyamine synthesis: The methionine and arginine metabolic pathways converge to generate intracellular polyamines. Methionine is converted into S-adenosylmethionine (SAMe) by MAT, which acts as a donor for decarboxylated SAMe to fuel spermidine synthase and spermine synthase reactions. Simultaneously, arginine is metabolized by arginase to form ornithine, which undergoes decarboxylation via ornithine decarboxylase (ODC1) a proto oncogene c-Myc (MYC) regulated enzyme to produce putrescine, leading to sequential formation of spermidine and spermine. Polyamine synthesis can be inhibited by DFMO, while extracellular uptake is mediated by SLC3A2 and organic cation transporter 1 to 3 (OCT1–3), with uptake inhibitors such as AMXT1501, Trimer44NMe, and export via vesicular release. (B) Hypusination of eIF5A: Spermidine donates its aminobutyl group for post-translational modification of eIF5A, forming hypusinated eIF5A (eIF5A Hp) through sequential actions of DHS and DOHH. This active form regulates translation of proliferation-related proteins. Acetylation of eIF5A by spermidine/spermine synthase (SSAT) and P300/CBP associated factor (PCAF) or deacetylation by sirtulin-2 (SIRT2) and histone deacetylase-6 (HDAC6) dynamically controls its function, while inhibitors such as GC7, ciclopirox (CPX) and Mimosine block hypusination. (C) Oxidation and transformation of polyamines: Putrescine and spermidine undergo oxidative catabolism via PAOX and SMOX, generating acrolein, H₂O₂ and 3-amino-propionaldehyde, which contribute to oxidative stress and tumour progression. Inhibitor MDL72527B prevents this cytotoxic transformation
Paper: Polyamine metabolism in cancer: drivers of immune evasion, ferroptosis and therapy resistance. Sainavya Sree Chenna, et al. Expert Rev Mol Med. 2025;27(NA). PMC12935480, F1
Pathway figure: Polyamine metabolism, transport and eIF5A hypusination: (A) Polyamine synthesis: The methionine and arginine metabolic pathways converge to generate intracellular polyamines
